# The Photo-Responsive Zn2+ Ionophore (PRZnI) Family (TC 2.B.140)

Transporter Classification Database family. Class 2: Electrochemical Potential-driven Transporters; subclass 2.B: Nonribosomally synthesized porters.

The Photo-Responsive Zn2+ Ionophore (PRZnI) Family Transmission of chemical information between cells and across lipid bilayer membranes plays roles in many biological processes. The design of synthetic signalling systems is a critical step towards preparing artificial cells with collective behaviour. Gartland et al. 2023 reported an example of a synthetic inter-vesicle signalling system, in which diffusible chemical signals trigger transmembrane ion transport in a manner reminiscent of signalling pathways in biology. The system is derived from novel ortho-nitrobenzyl and BODIPY photo-caged ZnII transporters, in which cation transport is triggered by photo-decaging with UV or red light, respectively. This decaging reaction can be used to trigger the release of the cationophores from a small population of sender vesicles. This in turn triggers the transport of ions across the membrane of a larger population of receiver vesicles, but not across the sender vesicle membrane, leading to overall inter-vesicle signal transduction and amplification (Gartland et al. 2023).